# Linifanib (USAN/INN)
KEGG drug D09635

[Properties]
  Formula: C21H18FN5O
  Exact mass: 375.1495
  Mol weight: 375.3989

[Efficacy]
  Antineoplastic, Angiogenesis inhibitor, Receptor tyrosine kinase inhibitor

[Targets]
  VEGFR1 (FLT1)
  VEGFR2 (KDR)
  VEGFR3 (FLT4)
  PDGFR
  CSF1R (FMS, CD115)

[Pathways of the targets]
  MAPK signaling pathway (hsa04010)
  Cytokine-cytokine receptor interaction (hsa04060)
  PI3K-Akt signaling pathway (hsa04151)
  VEGF signaling pathway (hsa04370)
  Pathways in cancer (hsa05200)

[Interactions]
  Drug interaction

[Class]
  Antineoplastic
  DG01918  Tyrosine kinase inhibitor
  DG01917  Receptor tyrosine kinase inhibitor

[Classification]
  Drug groups > Antineoplastic > DG01918  Tyrosine kinase inhibitor > DG01917  Receptor tyrosine kinase inhibitor
  Target-based classification of drugs > Protein kinases > Receptor tyrosine kinases (RTK) > PDGFR family > PDGFR
  Target-based classification of drugs > Protein kinases > Receptor tyrosine kinases (RTK) > VEGFR family > VEGFR1 (FLT1)
  Target-based classification of drugs > Protein kinases > Receptor tyrosine kinases (RTK) > VEGFR family > VEGFR2 (KDR)
  Target-based classification of drugs > Protein kinases > Receptor tyrosine kinases (RTK) > VEGFR family > VEGFR3 (FLT4)
  Target-based classification of drugs > Cytokines and receptors > Cytokine receptors > CSF and other factor receptors > CSF1R (FMS, CD115)

[Cross-references]
  CAS: 796967-16-3
  PubChem: 124490375
  ChEBI: 91435
  LigandBox: D09635
